Organism: Shewanella loihica (strain ATCC BAA-1088 / PV-4)

Sub-pathway: D-glyceraldehyde 3-phosphate and glycerone phosphate from D-glucose
Step 2 of 4: Glucose-6-phosphate isomerase, gene pgi (Shew_1088), UniProt A3QBW1, EC 5.3.1.9
  alpha-D-glucose 6-phosphate = beta-D-fructose 6-phosphate [RHEA:11816]
  Location: Cytoplasm
  Function: Catalyzes the reversible isomerization of glucose-6-phosphate to fructose-6-phosphate.
  Evidence for the pathway: by sequence model

Sub-pathway: D-glyceraldehyde 3-phosphate from glycerone phosphate
Step 1 of 1: Triosephosphate isomerase, gene tpiA (Shew_2831), UniProt A3QGU9, EC 5.3.1.1
  D-glyceraldehyde 3-phosphate = dihydroxyacetone phosphate [RHEA:18585]
  Location: Cytoplasm
  Evidence for the pathway: by sequence model

Sub-pathway: pyruvate from D-glyceraldehyde 3-phosphate
Step 2 of 5: Phosphoglycerate kinase, gene pgk (Shew_0754), UniProt A3QAX8, EC 2.7.2.3
  (2R)-3-phosphoglycerate + ATP = (2R)-3-phospho-glyceroyl phosphate + ADP [RHEA:14801]
  Location: Cytoplasm
  Evidence for the pathway: by sequence model
Step 3 of 5: 2,3-bisphosphoglycerate-independent phosphoglycerate mutase, gene gpmI (Shew_3806), UniProt A3QJM4, EC 5.4.2.12
  (2R)-2-phosphoglycerate = (2R)-3-phosphoglycerate [RHEA:15901]
  Cofactors: Mn(2+)
  Function: Catalyzes the interconversion of 2-phosphoglycerate and 3-phosphoglycerate.
  Evidence for the pathway: by sequence model
Step 4 of 5: Enolase, gene eno (Shew_1205), UniProt A3QC77, EC 4.2.1.11
  (2R)-2-phosphoglycerate = phosphoenolpyruvate + H2O [RHEA:10164]
  Cofactors: Mg(2+)
  Location: Cytoplasm. Secreted. Cell surface
  Function: Catalyzes the reversible conversion of 2-phosphoglycerate (2-PG) into phosphoenolpyruvate (PEP). It is essential for the degradation of carbohydrates via glycolysis.
  Evidence for the pathway: by sequence model

Pathway: glycolysis (carbohydrate degradation) in Shewanella loihica (strain ATCC BAA-1088 / PV-4).
